Millard2020 - Kinetic model of Glucose and Acetate metabolisms in E. coli (BioModels MODEL2005050001)

Calibrated kinetic model of glucose and acetate metabolisms of Escherichia coli, as detailed in Millard et al., 2020 (DOI: 10.1101/2020.08.18.255356).
Publication: Control and regulation of acetate overflow in Escherichia coli | Millard, Enjalbert, Uttenweiler-Joseph, Portais, LĂ©tisse | BioRxiv preprint , 8/ 2020 , DOI: 10.1101/2020.08.18.255356 | TBI, UniversitĂ© de Toulouse, CNRS, INRAE, INSA, Toulouse, France | Overflow metabolism refers to the production of seemingly wasteful by-products by cells during growth on glucose even when oxygen is abundant. Two theories have been proposed to explain acetate overflow in Escherichia coli - global control of the central metabolism and local control of the acetate pathway - but neither accounts for all observations. Here, we develop a kinetic model of E. coli metabolism that quantitatively accounts for observed behaviors and successfully predicts the response of E. coli to new perturbations. We reconcile these theories and clarify the origin, control and regulation of the acetate flux. We also find that, in turns, acetate regulates glucose metabolism by coordinating the expression of glycolytic and TCA genes. Acetate should not be considered a wasteful end-product since it is also a co-substrate and a global regulator of glucose metabolism in E. coli. This has broad implications for our understanding of overflow metabolism.

Format: SBML (L3V1)

Annotations: hasProperty; Mathematical Modelling Ontology MAMO_0000040